poly-hydroxy fatty acids biosynthesis

Organisms with evidence: Arabidopsis thaliana
Source: PlantCyc 17.0

Steps:
1. α-linolenate + a reduced [NADPH-hemoprotein reductase] + dioxygen => (9Z,12Z)-15,16-epoxyoctadeca-9,12-dienoate + an oxidized [NADPH-hemoprotein reductase] + H2O (EC 1.14.14; RXN-12139)
   enzyme: linolenate epoxidase [Arabidopsis thaliana], encoded by AT5G04660; evidence: PMID 19120447. Note: The catalytic activity of CYP77A4 was demonstrated by incubating radiolabeled free fatty acids with microsomes from yeast expressing CYP77A4. CYP77A4 catalyzed epoxidation of oleate, linoleate and linolenate, but not saturated stearate. In addition, CYP77A4 also had fatty acid in-chain hydroxylase activity towards laureate and oleate. The enzyme activities were NADPH-dependent. It is noteworthy that CYP77A4 differs from CYP726A1, an enzyme identified in E. lagaseae. CYP726A1 was able to epoxidize linoleate incorporated into phosphatidylcholine, whereas CYP77A4 metabolizes free fatty acids.
2. (9Z,12Z)-15,16-epoxyoctadeca-9,12-dienoate + H2O => 15,16-DiHODE (EC 3.3.2.10; RXN-12140)
   enzyme: epoxide hydrolase [Arabidopsis thaliana], gene not recorded; evidence: PMID 19120447. Note: An epoxide hydrolase activity was detected in microsomes isolated from Arabidopsis seedlings. The activity was also found in the cytosol fraction. The epoxide hydrolase was able to convert epoxides generated by CYP77A4 to their corresponding diols.
3. α-linolenate + dioxygen + a reduced [NADPH-hemoprotein reductase] => (12Z,15Z)-9,10-epoxyoctadeca-12,15-dienoate + an oxidized [NADPH-hemoprotein reductase] + H2O (EC 1.14.14; RXN-12137)
   enzyme: linolenate epoxidase [Arabidopsis thaliana], encoded by AT5G04660; evidence: PMID 19120447. Note: The catalytic activity of CYP77A4 was demonstrated by incubating radiolabeled free fatty acids with microsomes from yeast expressing CYP77A4. CYP77A4 catalyzed epoxidation of oleate, linoleate and linolenate, but not saturated stearate. In addition, CYP77A4 also had fatty acid in-chain hydroxylase activity towards laureate and oleate. The enzyme activities were NADPH-dependent. It is noteworthy that CYP77A4 differs from CYP726A1, an enzyme identified in E. lagaseae. CYP726A1 was able to epoxidize linoleate incorporated into phosphatidylcholine, whereas CYP77A4 metabolizes free fatty acids.
4. (12Z,15Z)-9,10-epoxyoctadeca-12,15-dienoate + H2O => 9,10-DiHODE (EC 3.3.2.10; RXN-12141)
   enzyme: epoxide hydrolase [Arabidopsis thaliana], gene not recorded; evidence: PMID 19120447. Note: An epoxide hydrolase activity was detected in microsomes isolated from Arabidopsis seedlings. The activity was also found in the cytosol fraction. The epoxide hydrolase was able to convert epoxides generated by CYP77A4 to their corresponding diols.
5. α-linolenate + dioxygen + a reduced [NADPH-hemoprotein reductase] => (9Z,15Z)-12,13-epoxy-octadeca-9,15-dienoate + an oxidized [NADPH-hemoprotein reductase] + H2O (EC 1.14.14; RXN-12138)
   enzyme: linolenate epoxidase [Arabidopsis thaliana], encoded by AT5G04660; evidence: PMID 19120447. Note: The catalytic activity of CYP77A4 was demonstrated by incubating radiolabeled free fatty acids with microsomes from yeast expressing CYP77A4. CYP77A4 catalyzed epoxidation of oleate, linoleate and linolenate, but not saturated stearate. In addition, CYP77A4 also had fatty acid in-chain hydroxylase activity towards laureate and oleate. The enzyme activities were NADPH-dependent. It is noteworthy that CYP77A4 differs from CYP726A1, an enzyme identified in E. lagaseae. CYP726A1 was able to epoxidize linoleate incorporated into phosphatidylcholine, whereas CYP77A4 metabolizes free fatty acids.
6. (9Z,15Z)-12,13-epoxy-octadeca-9,15-dienoate + H2O => 12,13-DiHODE (EC 3.3.2.10; RXN-12142)
   enzyme: epoxide hydrolase [Arabidopsis thaliana], gene not recorded; evidence: PMID 19120447. Note: An epoxide hydrolase activity was detected in microsomes isolated from Arabidopsis seedlings. The activity was also found in the cytosol fraction. The epoxide hydrolase was able to convert epoxides generated by CYP77A4 to their corresponding diols.
7. a [glycerolipid]-linoleate + 2 ferrocytochrome b5 + dioxygen + 2 H+ => a [glycerolipid]-vernolate + 2 ferricytochrome b5 + H2O (EC 1.14.18; RXN-9703)
   enzyme: linoleate epoxygenase (cytochrome P450) [Euphorbia lagascae], gene not recorded
   enzyme: delta12 linoleate epoxygenase [Crepis palaestina], encoded by Cpal2; evidence: PMID 9572738. Note: An epoxygenase activity converting linoleate to vernolate was detected in microsomes of Crepis palaestina. The epoxygenase does not appear like a cytochrome P450 enzyme. Its activity was not affected by CO or by antibodies to P450 reductase. A cDNA encoding the epoxygenase has been cloned from Crepis palaestina. When the cDNA was expressed in Arabidopsis seed, 15% vernolic acid was found in the seed oil.
   enzyme: linoleate epoxidase [Arabidopsis thaliana], encoded by AT5G04660; evidence: PMID 19120447. Note: The catalytic activity of CYP77A4 was demonstrated by incubating radiolabeled free fatty acids with microsomes from yeast expressing CYP77A4. CYP77A4 catalyzed epoxidation of oleate, linoleate and linolenate, but not saturated stearate. In addition, CYP77A4 also had fatty acid in-chain hydroxylase activity towards laureate and oleate. The enzyme activities were NADPH-dependent. It is noteworthy that CYP77A4 differs from CYP726A1, an enzyme identified in E. lagaseae. CYP726A1 was able to epoxidize linoleate incorporated into phosphatidylcholine, whereas CYP77A4 metabolizes free fatty acids.
8. vernolate + a reduced [NADPH-hemoprotein reductase] + dioxygen => 9,10-12,13-diepoxyoctadecanoate + an oxidized [NADPH-hemoprotein reductase] + H2O (EC 1.14.14; RXN-12136)
   enzyme: vernolate expoxidase [Arabidopsis thaliana], encoded by AT5G04660; evidence: PMID 19120447. Note: The catalytic activity of CYP77A4 was demonstrated by incubating radiolabeled free fatty acids with microsomes from yeast expressing CYP77A4. CYP77A4 catalyzed epoxidation of oleate, linoleate and linolenate, but not saturated stearate. In addition, CYP77A4 also had fatty acid in-chain hydroxylase activity towards laureate and oleate. The enzyme activities were NADPH-dependent. It is noteworthy that CYP77A4 differs from CYP726A1, an enzyme identified in E. lagaseae. CYP726A1 was able to epoxidize linoleate incorporated into phosphatidylcholine, whereas CYP77A4 metabolizes free fatty acids.
9. vernolate + H2O => 12,13-DiHOME (EC 3.3.2.10; RXN-12134)
   enzyme: epoxide hydrolase [Arabidopsis thaliana], gene not recorded; evidence: PMID 19120447. Note: An epoxide hydrolase activity was detected in microsomes isolated from Arabidopsis seedlings. The activity was also found in the cytosol fraction. The epoxide hydrolase was able to convert epoxides generated by CYP77A4 to their corresponding diols.
10. 12,13-DiHOME + dioxygen + NADPH + H+ => (9Z)-12,13,17-trihydroxyoctadeca-9-enoate + NADP+ + H2O (EC 1.14.13; RXN-12135)
   no enzyme is linked to this step in the database
11. oleate + a reduced [NADPH-hemoprotein reductase] + dioxygen => 9,10-epoxystearate + an oxidized [NADPH-hemoprotein reductase] + H2O (EC 1.14.14; RXN-12143)
   enzyme: oleate epoxidase [Arabidopsis thaliana], encoded by AT5G04660; evidence: PMID 19120447. Note: The catalytic activity of CYP77A4 was demonstrated by incubating radiolabeled free fatty acids with microsomes from yeast expressing CYP77A4. CYP77A4 catalyzed epoxidation of oleate, linoleate and linolenate, but not saturated stearate. In addition, CYP77A4 also had fatty acid in-chain hydroxylase activity towards laureate and oleate. The enzyme activities were NADPH-dependent. It is noteworthy that CYP77A4 differs from CYP726A1, an enzyme identified in E. lagaseae. CYP726A1 was able to epoxidize linoleate incorporated into phosphatidylcholine, whereas CYP77A4 metabolizes free fatty acids.

Genes (2): AT5G04660, Cpal2

Identifier: PWY-6710
Pathway class: Hydroxylated Fatty Acid Biosynthesis
Linked pathways: 9,10-epoxystearate -> cutin biosynthesis
Expected taxonomic range: Viridiplantae
References: PMID 19120447

Summary:
An Arabidopsis cytochrome P450, CYP77A4, was shown to catalyze expoxidation of free fatty acids, the first one of its kind characterized in plants [PMID 19120447]. The epoxides can be further metabolized by epoxide hydrolases and fatty acid hydroxylases to diols and poly-hydroxy fatty acids. Some of the derived metabolites are cutin monomers, i.e. 18-hydroxy-9,10-epoxystearate (see cutin biosynthesis), some others have antifungal properties possibly involved in plant defense, i.e. 12,13,17-trihydroxyoctadeca-9-enoate.
